# FZD7+LRP6
Organism: Homo sapiens
Identifier: complex of O75084_O75581

Regulation collected from pathway and interaction resources:
1. WNT3 (Proto-oncogene Wnt-3) acts on FZD7+LRP6 [CellChatDB, CellPhoneDB, Cellinker, ICELLNET; PMID 23209147, 24032637, 35303793]
2. WNT3A (Protein Wnt-3a) acts on FZD7+LRP6 [CellChatDB, CellPhoneDB, Cellinker, ICELLNET; PMID 23209147, 24032637, 35303793]
3. WNT1 (Proto-oncogene Wnt-1) acts on FZD7+LRP6 [CellChatDB, CellPhoneDB, Cellinker, ICELLNET; PMID 23209147, 28733458]
4. WNT10B (Protein Wnt-10b) acts on FZD7+LRP6 [CellChatDB, Cellinker, ICELLNET; PMID 23209147, 29979633]
5. WNT7A (Protein Wnt-7a) acts on FZD7+LRP6 [CellChatDB, CellPhoneDB, Cellinker, ICELLNET; PMID 23209147, 28733458]
6. WNT7B (Protein Wnt-7b) acts on FZD7+LRP6 [CellChatDB, CellPhoneDB, Cellinker, ICELLNET; PMID 23209147, 28733458]
7. WNT10A (Protein Wnt-10a) acts on FZD7+LRP6 [CellChatDB, CellPhoneDB, Cellinker; PMID 23209147]
8. WNT16 (Protein Wnt-16) acts on FZD7+LRP6 [CellChatDB, CellPhoneDB, Cellinker; PMID 23209147]
9. WNT2 (Protein Wnt-2) acts on FZD7+LRP6 [CellChatDB, CellPhoneDB, Cellinker; PMID 23209147]
10. WNT2B (Protein Wnt-2b) acts on FZD7+LRP6 [CellChatDB, CellPhoneDB, Cellinker; PMID 23209147]
11. WNT4 (Protein Wnt-4) acts on FZD7+LRP6 [CellChatDB, CellPhoneDB, Cellinker; PMID 23209147]
12. WNT5B (Protein Wnt-5b) acts on FZD7+LRP6 [CellPhoneDB, ICELLNET; PMID 34017835]
13. WNT6 (Protein Wnt-6) acts on FZD7+LRP6 [CellChatDB, CellPhoneDB, Cellinker; PMID 23209147]
14. WNT8A (Protein Wnt-8a) acts on FZD7+LRP6 [CellChatDB, CellPhoneDB, Cellinker; PMID 23209147]
15. WNT8B (Protein Wnt-8b) acts on FZD7+LRP6 [CellChatDB, CellPhoneDB, Cellinker; PMID 23209147]
16. WNT9A (Protein Wnt-9a) acts on FZD7+LRP6 [CellChatDB, CellPhoneDB, Cellinker; PMID 23209147]
17. WNT9B (Protein Wnt-9b) acts on FZD7+LRP6 [CellChatDB, CellPhoneDB, Cellinker; PMID 23209147]
18. Signalling regulators without a cited paper, each inhibits FZD7+LRP6: APCDD1, RNF43, ZNRF3 [CellChatDB-cofactors]
19. Signalling regulators without a cited paper, each activates FZD7+LRP6: BAMBI [CellChatDB-cofactors]

Intercellular roles and location: cell surface, cell surface ligand, plasma membrane, receptor, transmembrane